Drug group: Peficitinib
KEGG drug group DG01853

Class
- Anti-inflammatory
- DG01985  Disease modifying anti-rheumatic drug (DMARD)
- DG02020  JAK inhibitor

Members
- D10653  Peficitinib (USAN/INN)
- D10721  Peficitinib hydrobromide (JAN/USAN)  <JP>

Comment
- ATC code: L04AF06
